PRKG1: pathway-derived functional interactions
Reactome functional interaction network. Organism: Homo sapiens.

PRKG1 acts on [activation] PLN, TBXA2R, TNNI1.
PRKG1 acts on [catalysis] IRAG1, ITPR1, KCNMA1, KCNMB1, KCNMB2, KCNMB3, KCNMB4, RAP1GAP2.
PRKG1 inhibits (-) and is acted on by [activation, inhibition] CDK4, KCNQ3, KCNQ5, PRKAR1A, PRKAR2A, PRKAR2B.
PRKG1 is functionally linked, without direction, to [same complex, shared input] MAPK14.
PRKG1 is functionally linked, without direction, to [same reaction] PRKCA, PRKCB, PRKCD, PRKCE, PRKCG, PRKCH, PRKCQ, TRPC3, TRPC5, TRPV4.
PRKG1 is functionally linked, without direction, to [shared input] TAB1.